Reaction: ATP + phosphatidylinositol 4-phosphate = ADP + Phosphatidylinositol-4,5-bisphosphate
Not balanced or not checked.
Compounds:
- ATP (MNXM3; chebi:30616), C10H12N5O13P3, charge -4, SMILES NC1=NC=NC2=C1N=CN2[C@@H]1O[C@H](COP(=O)([O-])OP(=O)([O-])OP(=O)([O-])[O-])[C@@H](O)[C@H]1O
- phosphatidylinositol 4-phosphate (MNXM95573; chebi:37530)
- ADP (MNXM40333; chebi:456216), C10H12N5O10P2, charge -3, SMILES NC1=NC=NC2=C1N=CN2[C@@H]1O[C@H](COP(=O)([O-])OP(=O)([O-])[O-])[C@@H](O)[C@H]1O
- Phosphatidylinositol-4,5-bisphosphate (MNXM732420; seedM:cpd12582), C11H14O19P3*2, charge -5, SMILES [*]C(=O)OC[C@H](COP(=O)([O-])O[C@@H]1[C@H](O)[C@H](O)[C@@H](OP(=O)([O-])[O-])[C@H](OP(=O)([O-])[O-])[C@H]1O)OC([*])=O

The same reaction in each source database:
- ModelSEED: ATP + Phosphatidylinositol 4-phosphate = ADP + H+ + Phosphatidylinositol-4,5-bisphosphate

Names: ATP:1-phosphatidyl-1D-myo-inositol-4-phosphate 5-phosphotransferase; 1-phosphatidylinositol-4-phosphate kinase; Probable phosphatidylinositol-4-phosphate 5-kinase MSS4; R03469; rxn64_m; rxn64_p; 1-phosphatidylinositol-4-phosphate 5-kinase
EC numbers: 2.7.1.68 (1-phosphatidylinositol-4-phosphate 5-kinase)
Source identifiers: ModelSEED rxn06389, ModelSEED rxn32723, ModelSEED rxn32724
MetaNetX MNXR135231
